OPN1MW (opsin 1 (cone pigments), medium-wave-sensitive)
Signalling relations curated in SPIKE. Organism: Homo sapiens.

- Member of: Rhodopsin-alpha (family)